A KEGG ortholog group

Reactions catalysed
sn-Glycerol 3-phosphate + Acyl-CoA <=> 1-Acyl-sn-glycerol 3-phosphate + CoA (R00851)
Acyl-[acyl-carrier protein] + sn-Glycerol 3-phosphate <=> 1-Acyl-sn-glycerol 3-phosphate + Acyl-carrier protein (R09380)

Pathways
Glycerolipid metabolism (map00561)
Glycerophospholipid metabolism (map00564)
Metabolic pathways (map01100)
Biosynthesis of secondary metabolites (map01110)

Functional classification
KEGG Orthology (KO) > Brite Hierarchies > Protein families: metabolism > Lipid biosynthesis proteins
Enzymes > 2. Transferases > 2.3  Acyltransferases > 2.3.1  Transferring groups other than aminoacyl groups > 2.3.1.15  glycerol-3-phosphate 1-O-acyltransferase
Lipid biosynthesis proteins > Phospholipid acyltransferase > GPAT

Name of this ortholog: glycerol-3-phosphate O-acyltransferase
KEGG ortholog K00631
Symbol: plsB
EC: 2.3.1.15

Genes in model organisms
Escherichia coli K-12 MG1655: plsB
Mycobacterium tuberculosis H37Rv: plsB1, plsB2
Pseudomonas aeruginosa PAO1: plsB

Cross-references
COG: COG2937
GO: 0004366

References
Lightner VA et al. The DNA sequences encoding plsB and dgk loci of Escherichia coli. J Biol Chem 258:10856-61 (1983) PMID:6309817
Green PR et al. Membrane phospholipid synthesis in Escherichia coli. Purification, reconstitution, and characterization of sn-glycerol-3-phosphate acyltransferase. J Biol Chem 256:11151-9 (1981) PMID:7026564
